Vidarabine Phosphate
Homo sapiens, Comparative Toxicogenomics Database, MeSH D001084

Interactions in context:
- [Vidarabine Phosphate co-treated with ALB protein modified form] results in increased susceptibility to Vidarabine Phosphate (PMID 9646223)
